Ribose-phosphate pyrophosphokinase (gene PRS, UniProt Q0BPP0, HMDBP14174); also called RPPK, 5-phospho-D-ribosyl alpha-1-diphosphate, Phosphoribosyl diphosphate synthase, Phosphoribosyl pyrophosphate synthase, P-Rib-PP synthase, PRPP synthase, PRPPase

Organism: Granulibacter bethesdensis CGDNIH1
EC: 2.7.6.1
Specific function: Involved in the biosynthesis of the central metabolite phospho-alpha-D-ribosyl-1-pyrophosphate (PRPP) via the transfer of pyrophosphoryl group from ATP to 1-hydroxyl of ribose-5-phosphate (Rib-5-P).
Domains: Pribosyl_synth (PF14572), Pribosyltran_N (PF13793)

Associated metabolites:
ribose-5-phosphate

Pathways:
5-phospho-alpha-D-ribose 1-diphosphate biosynthesis; Biosynthesis of amino acids (map01230); Biosynthesis of secondary metabolites (map01110); Carbon metabolism (map01200); Microbial metabolism in diverse environments (map01120); Pentose phosphate pathway (map00030); Purine metabolism (map00230)

Gene Ontology:
Biological process: nucleotide biosynthetic process; nucleoside metabolic process; ribonucleoside monophosphate biosynthetic process; 5-phosphoribose 1-diphosphate biosynthetic process
Cellular component: cytoplasm
Molecular function: ribose phosphate diphosphokinase activity; kinase activity; ATP binding; magnesium ion binding

References:
PMID 17827295